Ap1g1 (MGI:MGI:101919)
Organism: Mus musculus
Type: Gene Ontology causal activity model

Annotated activities:
- Ap1g1 acts causally upstream of or within intracellular protein transport [author statement supported by traceable reference: PMID 9714600]
- Ap1g1 acts causally upstream of or within vesicle-mediated transport [author statement supported by traceable reference: PMID 9714600]
Other statements:
- Ap1g1 (located in clathrin-coated vesicle) [sequence orthology: PMID 12536145]
- Ap1g1 (located in perinuclear region of cytoplasm) [direct assay: PMID 10444069]
- Ap1g1 (located in trans-Golgi network (part of neuron)) [direct assay: PMID 16621800]
- Ap1g1 (located in trans-Golgi network) [author statement supported by traceable reference: PMID 9714600]